N-hydroxy-L-pentahomomethionine (cpd37530) in ModelSEED biochemistry

formula C10H20NO3S, charge -1; SMILES CSCCCCCCC[C@H](NO)C(=O)[O-]; InChIKey DPWLWTOLQTUIJL-VIFPVBQESA-M

Synonyms: (2S)-2-(hydroxyamino)-9-(methylsulfanyl)nonanoate

ChEBI 134670

Formed in:
- O2 + Pentahomomethionine + reduced [NADPH--hemoprotein reductase] <=> H2O + 2 H+ + N-hydroxy-L-pentahomomethionine + oxidized [NADPH--hemoprotein reductase] (rxn49704)
Consumed in:
- O2 + N-hydroxy-L-pentahomomethionine + reduced [NADPH--hemoprotein reductase] <=> H2O + H+ + N,N-dihydroxypentahomomethionine + oxidized [NADPH--hemoprotein reductase] (rxn49705)